Organism: Homo sapiens

Steps, following the curated links (steps without a link are placed after those that make their inputs):

1. METTL23 and STGP4 (GSE) bind H3.3 dimethylarginine-17 (H3K17me2a)
METTL23 binds both chromatin (probably via dimethylarginine-17 of histone H3.3) and STGP4 (GSE) (inferred from mouse homologs). METTL23 and STGP4 are required for localizing TET3 to the pronuclei of the zygote (inferred from mouse zygotes).
Inputs: Chromatin with H3.3 dimethylarginine-17, H2AX, and 5mC + METTL23 + STPG4
Outputs: STGP4:METTL23:Chromatin with H3.3 dimethylarginine-17, H2A.x, and 5-mC
Location: nucleoplasm
Where:
  Chromatin with H3.3 dimethylarginine-17, H2AX, and 5mC = complex of methylated DNA, Nucleosome (H2AX, H3.3 dimethylarginine-17)
  Nucleosome (H2AX, H3.3 dimethylarginine-17) = complex of 2 HIST1H4 (H4C1), 2 Histone H2B, 2 H2AFX (H2AX), 2 H3R17me2a (H3-3A)
  Histone H2B = any of HIST1H2BK, HIST3H2BB, HIST1H2BA (H2BC1), HIST1H2BC (H2BC4), HIST1H2BD (H2BC5), HIST1H2BL, HIST1H2BN, HIST1H2BM, HIST1H2BB (H2BC3), HIST1H2BH (H2BC9), HIST1H2BO, HIST2H2BE, HIST1H2BJ, H2BFS (H2BC12L)
  H3R17me2a (H3-3A): with asymmetric dimethyl-L-arginine at 18
  STGP4:METTL23:Chromatin with H3.3 dimethylarginine-17, H2A.x, and 5-mC = complex of Chromatin with H3.3 dimethylarginine-17, H2AX, and 5mC, METTL23, STPG4
Next: step 2

2. TET3 binds chromatin with H3K17me2a and 5-mC:METTL23:STGP4
STGP4 (GSE) interacts with TET3 and is required for localizing TET3 to the pronuclei of zygotes (inferred from mouse homologs). Within the pronuclei, STGP4 is bound to METTL23, which binds chromatin, possibly via dimethylarginine-17 of histone H3.3 (inferred from mouse homologs).
Inputs: TET3:Fe2+ + STGP4:METTL23:Chromatin with H3.3 dimethylarginine-17, H2A.x, and 5-mC
Outputs: TET3:STGP4:METTL23:Chromatin with H3.3 dimethylarginine-17, H2A.x, and 5-mC
Location: nucleoplasm
Where:
  TET3:Fe2+ = complex of TET3, Fe2+
  TET3:STGP4:METTL23:Chromatin with H3.3 dimethylarginine-17, H2A.x, and 5-mC = complex of TET3:Fe2+, Chromatin with H3.3 dimethylarginine-17, H2AX, and 5mC, METTL23, STPG4

3. TET3 oxidizes 5-methylcytosine to 5-hydroxymethylcytosine in chromatin containing histone H3.3
TET3 supplied by maternal cytoplasm is the major enzyme catalyzing oxidation of 5-methylcytidine to 5-hydroxymethylcytidine in the male pronucleus (inferred from mouse homologs in mouse zygotes). TET3-catalyzed demethylation is part of the second phase of active demethylation in the male pronucleus (inferred from mouse zygotes). The first phase appears to be catalyzed by cytidine deamination followed by base excision repair (inferred from mouse zygotes). Accumulation of 5-hydroxymethylcytidine requires the cytosine methylases DNMT3A and DNMT1 (inferred from mouse homologs in mouse zygotes). TET3 is present in both pronuclei of the zygote, however maternal 5-methylcytidine is protected from oxidation by DPPA3 (PGC7) bound to dimethyllysine-9 of histone H3 in maternal chromatin (inferred from mouse homologs in Nakamura et al. 2007, Nakamura et al. 2012). TET3 interacts with STGP4 (GSE), which interacts with METTL23 to localize TET3 to chromatin in pronuclei (inferred from mouse homologs in Hatanaka et al. 2017). TET1 and TET2 may also play a role in production of hydroxycytidine in the paternal genome (inferred from mouse embryos in Ficz et al. 2011).
Inputs: 2OG + TET3:STGP4:METTL23:Chromatin with H3.3 dimethylarginine-17, H2A.x, and 5-mC + O2
Outputs: CO2 + TET3:STGP4:METTL23:Chromatin with H3.3 dimethylarginine-4 and 5-hmC + SUCCA
Location: nucleoplasm
Catalysed by: TET3:STGP4:METTL23:Chromatin with H3.3 dimethylarginine-17, H2A.x, and 5-mC, DNA 5-methylcytosine dioxygenase activity (active unit: TET3:Fe2+) (EC 1.14.11.80)
Where:
  2OG = 2-oxoglutarate(2-)
  TET3:STGP4:METTL23:Chromatin with H3.3 dimethylarginine-4 and 5-hmC = complex of TET3:Fe2+, Chromatin with H3.3 dimethylarginine-4, H2AX, and 5hmC, METTL23, STPG4
  Chromatin with H3.3 dimethylarginine-4, H2AX, and 5hmC = complex of DNA containing 5-hmC, Nucleosome (H2AX, H3.3 dimethylarginine-17)
  SUCCA = succinate(2-)
Evidence (PubMed): 17143267, 28930672, 21460836, 22722204

4. DPPA3 binds UHRF1, displacing UHRF1 from chromatin
DPPA3 displaces UHRF1 from the N-terminal tail of histone H3 and remains bound to UHRF1 in the female nucleus (inferred from mouse homologs). The binding of DPPA3 to UHRF1 prevents UHRF1 from recruiting the DNA methylase DNMT1 to chromatin and hence causes hypomethylation of regions of the genome that persists from the oocyte into the female pronucleus of the zygote (inferred from mouse oocytes and zygotes).
Inputs: UHRF1:H3K9me3 + DPPA3
Outputs: H3K9me3 + UHRF1:DPPA3
Location: nucleoplasm
Where:
  UHRF1:H3K9me3 = complex of UHRF1, H3K9me3
  H3K9me3 = any of Me3K10-HIST1H3A (H3C1), Me3K10-HIST2H3A (H3C15), Me3K-10-H3F3A (H3-3A)
  Me3K10-HIST1H3A (H3C1): with N6,N6,N6-trimethyl-L-lysine at 10
  Me3K10-HIST2H3A (H3C15): with N6,N6,N6-trimethyl-L-lysine at 10
  Me3K-10-H3F3A (H3-3A): with N6,N6,N6-trimethyl-L-lysine at 10
  UHRF1:DPPA3 = complex of DPPA3, UHRF1
Next: step 5

5. UHRF1:DPPA3 translocates from the nucleoplasm to the cytosol
After DPPA3 binds UHRF1 in the female nucleus, the UHRF1:DPPA3 complex translocates from the nucleus to the cytoplasm (Mazid et al. 2022, and inferred from mouse homologs). Binding of UHRF1 by DPPA3 inhibits de novo DNA methylation by DNMT1 (inferred from mouse homologs).
Inputs: UHRF1:DPPA3 [nucleoplasm]
Outputs: UHRF1:DPPA3 [cytosol]
Evidence (PubMed): 35314832

6. AICDA deaminates cytidine in chromatin containing histone H3.3 and 5-methylcytidine
The first phase of active DNA demethylation in the male pronucleus is initiated by deamination of cytidine residues by AICDA (AID), which produces T-G mismatches that are repaired by the long patch base excision repair pathway to yield a C-G base pair (inferred from mouse homologs). If the repair patch encompasses a 5-methylcytidine residue adjacent to the T-G mismatch then the 5-methylcytidine is replaced by cytidine, resulting in a loss of DNA methylation (inferred from mouse cells).
Inputs: H+ + Chromatin with H3.3, H2AX, and 5mC + H2O
Outputs: NH4+ + Chromatin with H3.3, H2AX, 5mC, U
Location: nucleoplasm
Catalysed by: AICDA, cytidine deaminase activity (EC 3.5.4.5)
Where:
  Chromatin with H3.3, H2AX, and 5mC = complex of methylated DNA, Nucleosome (H3F3A)
  Nucleosome (H3F3A) = complex of 2 HIST1H4 (H4C1), 2 H3F3A (H3-3A), 2 Histone H2B, 2 H2AFX (H2AX)
  Chromatin with H3.3, H2AX, 5mC, U = complex of DNA containing 5-mC and U, Nucleosome (H3F3A)
Next: step 7

7. UNG (UNG2) and base excision repair remove uridine and 5-methylcytidine from chromatin containing histone H3.3
The cytidine deaminase AICDA, the uracil-DNA glycosylase UNG (UNG2), and base excision repair are required for removal of 5-methylcytidine from DNA in the male pronucleus of the zygote (inferred from mouse homologs in mouse zygotes). The inference is that AICDA deaminates cytidine to uridine and then UNG and the base excision repair pathway remove the uridine residue and any adjacent 5-methylcytidine residues, resynthesizing DNA with unmodified cytidine residues in their places.
Inputs: Chromatin with H3.3, H2AX, 5mC, U
Outputs: Chromatin with H3.3,H2AX
Location: nucleoplasm
Catalysed by: UNG-1, uracil DNA N-glycosylase activity (EC 3.2.2.27)
Where:
  Chromatin with H3.3,H2AX = complex of Nucleosome (H3F3A), Double Strand DNA

8. DPPA3 binds histone H3K9me2 in chromatin
DPPA3 (also called STELLA) binds dimethylated lysine-9 of histone H3 (H3K9me2, lysine-10 of the preprotein) that is present in the maternal genome but not the paternal genome of the zygote (inferred from mouse homologs). DPPA3 prevents TET3 from oxidizing 5-methylcytidine to 5-hydroxymethylcytidine and thereby blocks one pathway of active DNA methylation in the female pronucleus (inferred from mouse zygotes).
Inputs: DPPA3 + Chromatin with H3K9me2, 5mC
Outputs: Chromatin with DPPA3:H3K9me2 and 5mC
Location: nucleoplasm
Where:
  Chromatin with H3K9me2, 5mC = complex of methylated DNA, Nucleosome with H3K9me2
  Nucleosome with H3K9me2 = complex of 2 HIST1H4 (H4C1), 2 Histone H2B, 2 Histone H2A, 2 Histone H3 dimethylated at lysine-9
  Histone H2A = any of Histone H2A-Bbd (H2AB1), HIST1H2AB (H2AC4), HIST1H2AJ, HIST1H2AD (H2AC7), HIST1H2AC (H2AC6), HIST2H2AA3, HIST2H2AC, H2AFJ (H2AJ), H2AFV (H2AZ2), H2AFX (H2AX)
  Histone H3 dimethylated at lysine-9 = any of Me2K10-HIST1H3A (H3C1), Me2K10-HIST2H3A (H3C15), Me2K-10-H3F3A (H3-3A)
  Me2K10-HIST1H3A (H3C1): with N6,N6-dimethyl-L-lysine at 10
  Me2K10-HIST2H3A (H3C15): with N6,N6-dimethyl-L-lysine at 10
  Me2K-10-H3F3A (H3-3A): with N6,N6-dimethyl-L-lysine at 10
  Chromatin with DPPA3:H3K9me2 and 5mC = complex of DPPA3, Chromatin with H3K9me2, 5mC

9. KDM6B (JMJD3) demethylates histone H3 trimethyllysine-27 (H3K27me3)
KDM6B demethylates histone H3 trimethyllysine-27 (H3K27me3, lysine-28 of the preprotein) to yield histone H3 monomethyllysine-27 (H3K27me1) (Agger et al. 2007, Hong et al. 2007, Lan et al. 2007, and inferred from the mouse homolog). KDM6B is associated with loss of H3K27me3 in cleavage stage mouse embryos (Yang et al. 2016) and is required for loss of H3K27me3 in cleavage stage bovine embryos (Canovas et al. 2012).
Inputs: 2 2OG + Histone H3 (H3K27me3) + 2 O2
Outputs: 2 CO2 + 2 CH2O + Histone H3 (H3K27me1) + 2 SUCCA
Location: nucleoplasm
Catalysed by: KDM6B:Fe2+, histone H3K27me2/H3K27me3 demethylase activity (EC 1.14.11.68)
Where:
  Histone H3 (H3K27me3) = any of Me3K28-HIST2H3A (H3C15), Me3K-28-H3F3A (H3-3A), H3K27Me3 (H3C1)
  Me3K28-HIST2H3A (H3C15): with N6,N6,N6-trimethyl-L-lysine at 28
  Me3K-28-H3F3A (H3-3A): with N6,N6,N6-trimethyl-L-lysine at 28
  H3K27Me3 (H3C1): with N6,N6,N6-trimethyl-L-lysine at 28
  CH2O = formaldehyde
  Histone H3 (H3K27me1) = any of MeK28-H3-3A, MeK28-HIST2H3A (H3C15), Histone H3a (H3C1) {N6-methyl-L-lysine at 28}
  MeK28-H3-3A: with N6-methyl-L-lysine at 28
  MeK28-HIST2H3A (H3C15): with N6-methyl-L-lysine at 28
  KDM6B:Fe2+ = complex of KDM6B, Fe2+
Evidence (PubMed): 22308433, 18003914, 27384759, 17713478, 17851529

10. KDM5A demethylates histone H3 trimethyllysine-4 (H3K4me3)
The histone demethylase KDM5A (JARID1A, RBBP2, RBP2) demethylates trimethylated histone 3 lysine-4 (H3K4me3, lysine-5 of the preprotein) in in vitro and in embryonic stem cells (Christensen et al. 2007, Iwase et al. 2077, Klose et al. 2007) and is inferred to catalyze the same reaction in zygotes. KDM5A can processively remove all three methyl groups to yield unmethylated H3K4 (Christensen et al. 2007, Klose et al. 2007), however other studies showed demethylation of H3K4me3 to H3K4me2 and H3K4me1 (Iwase et al. 2007). In 2-cell embryos, nucleosomes contain a canonical distrubution of H3.1, H3.2, and H3.3 (inferred from mouse embryos). KDM5A and KDM5B are responsible for demethylating the broad regions of H3K4me3 that are inherited from oocytes (inferred from mouse embryos). The result is peaks of H3K4me3 at the 5' and 3' ends of genes.
Inputs: 3 2OG + Histone H3 (H3K4me3) + 3 O2
Outputs: 3 CO2 + 3 CH2O + 3 SUCCA + Histone H3
Location: nucleoplasm
Catalysed by: KDM5A:Fe2+, histone H3K4 demethylase activity
Where:
  Histone H3 (H3K4me3) = any of Me3K5-H3F3A (H3-3A), Me3K5-HIST1H3A (H3C1), Me3K5-HIST2H3A (H3C15)
  Me3K5-H3F3A (H3-3A): with N6,N6,N6-trimethyl-L-lysine at 5
  Me3K5-HIST1H3A (H3C1): with N6,N6,N6-trimethyl-L-lysine at 5
  Me3K5-HIST2H3A (H3C15): with N6,N6,N6-trimethyl-L-lysine at 5
  Histone H3 = any of HIST1H3A (H3C1), HIST2H3A (H3C15), H3F3A (H3-3A)
  KDM5A:Fe2+ = complex of KDM5A, Fe2+
Evidence (PubMed): 17320161, 17320163, 17320160

11. KDM5B demethylates histone H3 trimethyllysine-4 (H3K4me3)
KDM5B (PLU-1) demethylates histone H3 trimethyllysine-4 (H3K4me3, lysine-5 of the preprotein) in vitro and in embryonic cells (Christensen et al. 2007, Yamane et al. 2007, Kristensen et al. 2012) and is inferred to catalyze the same reaction in zygotes. KDM5A and KDM5B demethylate broad regions of H3K4me3 in cleavage stage embryos (inferred from mouse embryos).
Inputs: 3 2OG + Histone H3 (H3K4me3) + 3 O2
Outputs: 3 CO2 + 3 CH2O + 3 SUCCA + Histone H3
Location: nucleoplasm
Catalysed by: KDM5B:Fe2+, histone H3K4 demethylase activity
Where:
  KDM5B:Fe2+ = complex of KDM5B, Fe2+
Evidence (PubMed): 17320161, 17363312, 22420752

12. KDM6A (UTX) demethylates histone H3 trimethyllysine-27 (H3K27me3)
KDM6A (UTX) demethylates histone H3 trimethyllysine-27 (H3K27me3, lysine-28 of the preprotein) to yield histone H3 monomethyllysine-27 (H3K27me1) in embryonic cells (Agger et al. 2007, Hong et al. 2007, Lan et al. 2007) and is inferred to catalyze the same reaction in zygotes. KDM6A participates in demethylating genome-wide H3K27me3 in cleavage stage embryos (inferred from mouse homologs).
Inputs: 2 2OG + Histone H3 (H3K27me3) + 2 O2
Outputs: 2 CO2 + 2 CH2O + Histone H3 (H3K27me1) + 2 SUCCA
Location: nucleoplasm
Catalysed by: KDM6A:Fe2+, histone H3K27me2/H3K27me3 demethylase activity (EC 1.14.11.68)
Where:
  KDM6A:Fe2+ = complex of KDM6A, Fe2+
Evidence (PubMed): 18003914, 17713478, 17851529

Genes (39): AICDA, DPPA3, H2AB1, H2AC14, H2AC18, H2AC20, H2AC4, H2AC6, H2AC7, H2AJ, H2AX, H2AZ2, H2BC1, H2BC11, H2BC12, H2BC12L, H2BC13, H2BC14, H2BC15, H2BC17, H2BC21, H2BC26, H2BC3, H2BC4, H2BC5, H2BC9, H3-3A, H3C1, H3C15, H4C1, KDM5A, KDM5B, KDM6A, KDM6B, METTL23, STPG4, TET3, UHRF1, UNG

Name of the pathway: Chromatin modifications during the maternal to zygotic transition (MZT)
Reactome R-HSA-9821002; GO: epigenetic programming in the zygotic pronuclei (GO:0044725)

Part of: Maternal to zygotic transition (MZT)

Chromatin in the zygotic pronuclei transitions to a more open and accessible conformation by DNA demethylation and changes to histone modifications. As development proceeds through the cleavage stages to the blastocyst, chromatin continues to become more accessible until DNA methylation and a more restrictive chromatin conformation are re-established after implantation of the embryo in the uterus.
In the oocyte, H3K9me2 produced by EHMT2 (G9a, KMT1C) and H3K9me3 produced by SETDB1 (KMT1E) are transmitted to the female pronucleus of the zygote and protect maternal DNA from active demethylation (inferred from mouse zygotes in Zeng et al. 2019, reviewed in de Macedo et al. 2021). DPPA3 binds H3K9me2, preventing the 5-methylcytosine oxidase TET3 from being recruited to chromatin (inferred from mouse homologs in Nakamura et al. 2007, Wossidlo et al. 2011, Nakamura et al. 2012). DPPA3 also displaces UHRF1 from chromatin, preventing the maintenance DNA methylase DNMT1 from being recruited to chromatin and thus allowing passive DNA demethylation to occur in the female genome (inferred from mouse homologs in Funaki et al. 2014, Li et al. 2018, Du et al. 2019, Mulholland et al. 2020).
In the male pronucleus of the zygote, AICDA (AID) deaminates cytosine residues and long patch repair replaces the mismatches and adjacent 5-methylcytidine residues with cytidine (Santos et al. 2013, Franchini et al. 2014). After this initial demethylation, TET3 is recruited to chromatin by METTL23 and STGP4 (GSE) (inferred from mouse homologs in Hatanaka et al. 2017) where it oxidizes remaining 5-methylcytidine to 5-hydroxymethylcytidine, which is removed by base excision repair and replaced with cytidine (inferred from mouse homologs in Gu et al. 2011, Iqbal et al. 2011, Wossidlo et al. 2011, Santos et al. 2013, Amouroux et al. 2016, Hatanaka et al. 2017).
The repressive mark H3K27me3 decreases in 2-cell embryos near developmentally related genes (Xia et al. 2019). The H3K27me3 demethylases KDM6B (inferred from bovine embryos in Chung et al. 2017, Canovas et al. 2012) and KDM6A (inferred from mouse embryos in Bai et al. 2019) appear to play a role in the decrease of H3K27me3, as downregulation of them impairs H3K27me3 loss, zygotic genome activation, and embryonic development. Embryonic development also requires H3K36me3, a permissive mark located in transcribed gene bodies that is produced in the oocyte by SETD2 (inferred from mouse embryos in Xu et al. 2019).
In mouse oocytes, H3K4me3 occurs in unusually broad regions that span genes Dahl et al. 2016, Zhang et al. 2016). These broad regions persist in the zygote and into the 2-cell stage. In the late 2-cell stage the more usual patterns of H3K4me3 are established as sharp peaks of H3K4me3 near the transcription start sites and stop sites of genes. The histone methyltransferase KMT2B is at least partly responsible for establishing the broad regions of H3K4me3 in the oocyte and the histone demethylases KDM5B and KDM5A remove the broad H3K4me3 in the late 2-cell stage embryo (inferred from mouse homologs in Dahl et al. 2016, reviewed in Eckerseley-Maslin et al. 2018).
In human oocytes and zygotes, however, broad regions of H3K4me3 are not observed across genes but are located across distal, CpG-rich domains which have partial DNA methylation (Xia et al. 2019). At the 8-cell stage, expression of KDM5B increases and the H3K4me3 at the distal domains is lost as zygotic genome activation occurs, suggesting a role for KDM5B in loss of H3K4me3 (Xia et al. 2019).
Evidence (PubMed): 31088968, 29160132, 29686419, 30487604, 21407207, 33235224, 25025377, 22722204, 35955697, 31018966, 21892189, 24279473, 26751286, 31273069, 22308433, 34934530, 25280994, 27626377, 17143267, 27626382, 28930672, 21321204, 31040401, 31595154